squalene mutase (cyclizing)
KEGG reaction R07323
Also called: hopan-22-ol hydro-lyase

Equation
Squalene + H2O <=> Diplopterol

Compounds
  H2O (C00001, H2O)
  Squalene (C00751, C30H50)
  Diplopterol (C06309, C30H52O)

Substrate-product pairs
  Squalene / Diplopterol (RC01850)

Pathways
  Sesquiterpenoid and triterpenoid biosynthesis (map00909)
  Biosynthesis of secondary metabolites (map01110)

Enzymes
  squalene---hopanol cyclase (EC 4.2.1.129)

Orthologs
  squalene-hopene/tetraprenyl-beta-curcumene cyclase (shc, K06045)

Cross-references
  RHEA: 16564
